CellML model: A Model For Human Ventricular Tissue

Publication: PMID 14656705

This variant of the model was created by Penny Noble of Oxford University, and represents the parameters given for the endocardial cell variant in Ten Tusscher et al. 2004. This file is known to run in OpenCell and COR.
This file is valid CellML and has full unit consistency.
Cardiac arrhythmias and sudden cardiac death are amongst the most common causes of premature death in the devloped world. However despite their prevalance, they remain relatively poorly understood. Mathematical models, which capture the function of the beating human heart, play an important role in cardiac research. In part this is because practical experiments on human hearts are limited, and animal hearts may differ significantly in their anatomy and physiology relative to the human heart. In addition, cardiac arrhythmias are three dimensional phenomena, while experimental observations are mainly limited to surface recordings.
Existing mathematical models of human ventricular cells include:
>Priebe and Beuckelmann, Electrophysiological Model of the Human Ventricular Myocyte, 1998; and
Bernus et al. A Computationally Efficient Electrophysiological Model of Human Ventricular Cells, 2002.
However, these models have their limitations, such as the fact that several of the equations are based on animal data. The aim of the 2004 study by ten Tusscher et al., is to develop a new model for human ventricular cells that is based on recent experimetnal data and that is computationally efficient for large-scale spatial simulations. A schematic diagrma of the modl can be seen in below.
The model has been described here in CellML (the raw CellML description of the ten Tusscher et al. 2004 model can be downloaded in various formats as described in ).
The complete original paper reference is cited below:
A model for human ventricular tissue, K.H.W.J. ten Tusscher, D. Noble, P.J. Noble, and A.V. Panfilov, 2004, American Journal of Physiology , 286, H1573-H1589. (Full text (HTML) and PDF versions of the article are available to subscribers on the American Journal of Physiology website.) PubMed ID: 14656705

Component membrane
  values: V = -86.2 millivolt, R = 8314.47 joule per mole kelvin, T = 310 kelvin, F = 96485.3 coulomb per millimole, Cm = 0.185 microF, V_c = 0.016404 micrometre3
  d(V)/dtime = (-1) / 1 * (i_K1 + i_to + i_Kr + i_Ks + i_CaL + i_NaK + i_Na + i_b_Na + i_NaCa + i_b_Ca + i_p_K + i_p_Ca + i_Stim)
Component reversal_potentials
  values: P_kna = 0.03
  E_Na = R * T / F * ln(Na_o / Na_i)
  E_K = R * T / F * ln(K_o / K_i)
  E_Ks = R * T / F * ln((K_o + P_kna * Na_o) / (K_i + P_kna * Na_i))
  E_Ca = 0.5 * R * T / F * ln(Ca_o / Ca_i)
Component inward_rectifier_potassium_current
  values: g_K1 = 5.405 nanoS per picoF
  alpha_K1 = 0.1 / (1 + exp(0.06 * (V - E_K - 200)))
  beta_K1 = (3 * exp(0.0002 * (V - E_K + 100)) + exp(0.1 * (V - E_K - 10))) / (1 + exp((-0.5) * (V - E_K)))
  xK1_inf = alpha_K1 / (alpha_K1 + beta_K1)
  i_K1 = g_K1 * xK1_inf * sqrt(K_o / 5.4) * (V - E_K)
Component rapid_time_dependent_potassium_current
  values: g_Kr = 0.096 nanoS per picoF
  i_Kr = g_Kr * sqrt(K_o / 5.4) * Xr1 * Xr2 * (V - E_K)
Component rapid_time_dependent_potassium_current_Xr1_gate
  values: Xr1 = 0
  xr1_inf = 1 / (1 + exp((-26 - V) / 7))
  alpha_xr1 = 450 / (1 + exp((-45 - V) / 10))
  beta_xr1 = 6 / (1 + exp((V + 30) / 11.5))
  tau_xr1 = 1 * alpha_xr1 * beta_xr1
  d(Xr1)/dtime = (xr1_inf - Xr1) / tau_xr1
Component rapid_time_dependent_potassium_current_Xr2_gate
  values: Xr2 = 1
  xr2_inf = 1 / (1 + exp((V + 88) / 24))
  alpha_xr2 = 3 / (1 + exp((-60 - V) / 20))
  beta_xr2 = 1.12 / (1 + exp((V - 60) / 20))
  tau_xr2 = 1 * alpha_xr2 * beta_xr2
  d(Xr2)/dtime = (xr2_inf - Xr2) / tau_xr2
Component slow_time_dependent_potassium_current
  values: g_Ks = 0.245 nanoS per picoF
  i_Ks = g_Ks * Xs^2 * (V - E_Ks)
Component slow_time_dependent_potassium_current_Xs_gate
  values: Xs = 0
  xs_inf = 1 / (1 + exp((-5 - V) / 14))
  alpha_xs = 1100 / sqrt(1 + exp((-10 - V) / 6))
  beta_xs = 1 / (1 + exp((V - 60) / 20))
  tau_xs = 1 * alpha_xs * beta_xs
  d(Xs)/dtime = (xs_inf - Xs) / tau_xs
Component fast_sodium_current
  values: g_Na = 14.838 nanoS per picoF
  i_Na = g_Na * m^3 * h * j * (V - E_Na)
Component fast_sodium_current_m_gate
  values: m = 0
  m_inf = 1 / (1 + exp((-56.86 - V) / 9.03))^2
  alpha_m = 1 / (1 + exp((-60 - V) / 5))
  beta_m = 0.1 / (1 + exp((V + 35) / 5)) + 0.1 / (1 + exp((V - 50) / 200))
  tau_m = 1 * alpha_m * beta_m
  d(m)/dtime = (m_inf - m) / tau_m
Component fast_sodium_current_h_gate
  values: h = 0.75
  h_inf = 1 / (1 + exp((V + 71.55) / 7.43))^2
  alpha_h = {0.057 * exp((-(V + 80)) / 6.8) if V < -40; otherwise 0}
  beta_h = {2.7 * exp(0.079 * V) + 310000 * exp(0.3485 * V) if V < -40; otherwise 0.77 / (0.13 * (1 + exp((V + 10.66) / (-11.1))))}
  tau_h = 1 / (alpha_h + beta_h)
  d(h)/dtime = (h_inf - h) / tau_h
Component fast_sodium_current_j_gate
  values: j = 0.75
  j_inf = 1 / (1 + exp((V + 71.55) / 7.43))^2
  alpha_j = {((-25428) * exp(0.2444 * V) - 6.948e-06 * exp((-0.04391) * V)) * (V + 37.78) / 1 / (1 + exp(0.311 * (V + 79.23))) if V < -40; otherwise 0}
  beta_j = {0.02424 * exp((-0.01052) * V) / (1 + exp((-0.1378) * (V + 40.14))) if V < -40; otherwise 0.6 * exp(0.057 * V) / (1 + exp((-0.1) * (V + 32)))}
  tau_j = 1 / (alpha_j + beta_j)
  d(j)/dtime = (j_inf - j) / tau_j
Component sodium_background_current
  values: g_bna = 0.00029 nanoS per picoF
  i_b_Na = g_bna * (V - E_Na)
Component L_type_Ca_current
  values: g_CaL = 0.000175 litre per farad second
  i_CaL = g_CaL * d * f * fCa * 4 * V * F^2 / (R * T) * (Ca_i * exp(2 * V * F / (R * T)) - 0.341 * Ca_o) / (exp(2 * V * F / (R * T)) - 1)
Component L_type_Ca_current_d_gate
  values: d = 0
  d_inf = 1 / (1 + exp((-5 - V) / 7.5))
  alpha_d = 1.4 / (1 + exp((-35 - V) / 13)) + 0.25
  beta_d = 1.4 / (1 + exp((V + 5) / 5))
  gamma_d = 1 / (1 + exp((50 - V) / 20))
  tau_d = 1 * alpha_d * beta_d + gamma_d
  d(d)/dtime = (d_inf - d) / tau_d
Component L_type_Ca_current_f_gate
  values: f = 1
  f_inf = 1 / (1 + exp((V + 20) / 7))
  tau_f = 1125 * exp((-(V + 27)^2) / 240) + 80 + 165 / (1 + exp((25 - V) / 10))
  d(f)/dtime = (f_inf - f) / tau_f
Component L_type_Ca_current_fCa_gate
  values: fCa = 1
  alpha_fCa = 1 / (1 + (Ca_i / 0.000325)^8)
  beta_fCa = 0.1 / (1 + exp((Ca_i - 0.0005) / 0.0001))
  gama_fCa = 0.2 / (1 + exp((Ca_i - 0.00075) / 0.0008))
  fCa_inf = (alpha_fCa + beta_fCa + gama_fCa + 0.23) / 1.46
  tau_fCa = 2
  d_fCa = (fCa_inf - fCa) / tau_fCa
  d(fCa)/dtime = {0 if 0.01 * d_fCa > 0 and V > -60; otherwise d_fCa}
Component calcium_background_current
  values: g_bca = 0.000592 nanoS per picoF
  i_b_Ca = g_bca * (V - E_Ca)
Component transient_outward_current
  values: g_to = 0.073 nanoS per picoF
  i_to = g_to * r * s * (V - E_K)
Component transient_outward_current_s_gate
  values: s = 1
  s_inf = 1 / (1 + exp((V + 28) / 5))
  tau_s = 1000 * exp((-(V + 67)^2) / 1000) + 8
  d(s)/dtime = (s_inf - s) / tau_s
Component transient_outward_current_r_gate
  values: r = 0
  r_inf = 1 / (1 + exp((20 - V) / 6))
  tau_r = 9.5 * exp((-(V + 40)^2) / 1800) + 0.8
  d(r)/dtime = (r_inf - r) / tau_r
Component sodium_potassium_pump_current
  values: P_NaK = 1.362 picoA per picoF, K_mk = 1 millimolar, K_mNa = 40 millimolar
  i_NaK = P_NaK * K_o / (K_o + K_mk) * Na_i / (Na_i + K_mNa) / (1 + 0.1245 * exp((-0.1) * V * F / (R * T)) + 0.0353 * exp((-V) * F / (R * T)))
Component sodium_calcium_exchanger_current
  values: K_NaCa = 1000 picoA per picoF, K_sat = 0.1, alpha = 2.5, gamma = 0.35, Km_Ca = 1.38 millimolar, Km_Nai = 87.5 millimolar
  i_NaCa = K_NaCa * (exp(gamma * V * F / (R * T)) * Na_i^3 * Ca_o - exp((gamma - 1) * V * F / (R * T)) * Na_o^3 * Ca_i * alpha) / ((Km_Nai^3 + Na_o^3) * (Km_Ca + Ca_o) * (1 + K_sat * exp((gamma - 1) * V * F / (R * T))))
Component calcium_pump_current
  values: g_pCa = 0.825 picoA per picoF, K_pCa = 0.0005 millimolar
  i_p_Ca = g_pCa * Ca_i / (Ca_i + K_pCa)
Component potassium_pump_current
  values: g_pK = 0.0146 nanoS per picoF
  i_p_K = g_pK * (V - E_K) / (1 + exp((25 - V) / 5.98))
Component calcium_dynamics
  values: Ca_i = 0.0002 millimolar, Ca_o = 2 millimolar, Ca_SR = 0.2 millimolar, g = 1, tau_g = 2 millisecond, a_rel = 0.016464 millimolar per millisecond, b_rel = 0.25 millimolar, c_rel = 0.008232 millimolar per millisecond, K_up = 0.00025 millimolar, V_leak = 8e-05 per millisecond, Vmax_up = 0.000425 millimolar per millisecond, Buf_c = 0.15 millimolar, K_buf_c = 0.001 millimolar, Buf_sr = 10 millimolar, K_buf_sr = 0.3 millimolar, V_sr = 0.001094 micrometre3
  i_rel = (a_rel * Ca_SR^2 / (b_rel^2 + Ca_SR^2) + c_rel) * d * g
  i_up = Vmax_up / (1 + K_up^2 / Ca_i^2)
  i_leak = V_leak * (Ca_SR - Ca_i)
  g_inf = {1 / (1 + (Ca_i / 0.00035)^6) if Ca_i < 0.00035; otherwise 1 / (1 + (Ca_i / 0.00035)^16)}
  d_g = (g_inf - g) / tau_g
  d(g)/dtime = {0 if 0.01 * d_g > 0 and V > -60; otherwise d_g}
  Ca_i_bufc = 1 / (1 + Buf_c * K_buf_c / (Ca_i + K_buf_c)^2)
  Ca_sr_bufsr = 1 / (1 + Buf_sr * K_buf_sr / (Ca_SR + K_buf_sr)^2)
  d(Ca_i)/dtime = Ca_i_bufc * (i_leak - i_up + i_rel - 1 * (i_CaL + i_b_Ca + i_p_Ca - 2 * i_NaCa) / (2 * 1 * V_c * F) * Cm)
  d(Ca_SR)/dtime = Ca_sr_bufsr * V_c / V_sr * (i_up - (i_rel + i_leak))
Component sodium_dynamics
  values: Na_i = 11.6 millimolar, Na_o = 140 millimolar
  d(Na_i)/dtime = (-1) * (i_Na + i_b_Na + 3 * i_NaK + 3 * i_NaCa) / (1 * V_c * F) * Cm
Component potassium_dynamics
  values: K_i = 138.3 millimolar, K_o = 5.4 millimolar
  d(K_i)/dtime = (-1) * (i_K1 + i_to + i_Kr + i_Ks + i_p_K + i_Stim - 2 * i_NaK) / (1 * V_c * F) * Cm
Component stimulus_protocol
  values: IstimStart = 100 millisecond, IstimEnd = 50000 millisecond, IstimAmplitude = -52 picoA per picoF, IstimPeriod = 1000 millisecond, IstimPulseDuration = 1 millisecond
  Istim = {IstimAmplitude if time >= IstimStart and time <= IstimEnd and time - IstimStart - floor((time - IstimStart) / IstimPeriod) * IstimPeriod <= IstimPulseDuration; otherwise 0}